Enzyme: Deleted entry
EC 2.4.1.95
Class: Transferases > Glycosyltransferases > Hexosyltransferases

Comment
* Deleted entry: bilirubin-glucuronoside glucuronosyltransferase

History
* EC 2.4.1.95 created 1978, deleted 2018
